Enzyme: dopamine beta-monooxygenase
EC 1.14.17.1
Class: Oxidoreductases > Acting on paired donors, with incorporation or reduction of molecular oxygen > With reduced ascorbate as one donor, and incorporation of one atom of oxygen into the other donor
Systematic name: dopamine,ascorbate:oxygen oxidoreductase (beta-hydroxylating)
Also called: dopamine beta-hydroxylase; MDBH (membrane-associated dopamine beta-monooxygenase); SDBH (soluble dopamine beta-monooxygenase); dopamine-B-hydroxylase; 3,4-dihydroxyphenethylamine beta-oxidase; 4-(2-aminoethyl)pyrocatechol beta-oxidase; dopa beta-hydroxylase; dopamine beta-oxidase; dopamine hydroxylase; phenylamine beta-hydroxylase; (3,4-dihydroxyphenethylamine)beta-mono-oxygenase; DbetaM (gene name)

[Reaction]
dopamine + 2 ascorbate + O2 = noradrenaline + 2 monodehydroascorbate + H2O

[Reactions in KEGG]
Dopamine + 2 Ascorbate + Oxygen <=> L-Noradrenaline + 2 Monodehydroascorbate + H2O (R02535)

[Substrates]
dopamine; ascorbate; O2

[Products]
noradrenaline; monodehydroascorbate; H2O

[Pathways]
Tyrosine metabolism (map00350)
Metabolic pathways (map01100)

[Comment]
A copper protein. The enzyme, found in animals, binds two copper ions with distinct roles during catalysis. Stimulated by fumarate.

[Orthologs]
dopamine beta-monooxygenase (DBH, K00503): human DBH

[History]
EC 1.14.17.1 created 1965 as EC 1.14.2.1, transferred 1972 to EC 1.14.17.1, modified 2020

[References]
LEVIN EY et al. The enzymatic conversion of 3,4-dihydroxyphenylethylamine to norepinephrine. J Biol Chem 235:2080-6 (1960) PMID:14416204
Friedman S and Kaufman S. 3,4-dihydroxyphenylethylamine beta-hydroxylase. Physical properties, copper content, and role of copper in the catalytic acttivity. J Biol Chem 240:4763-73 (1965) PMID:5846992
Skotland T and Ljones T. Direct spectrophotometric detection of ascorbate free radical formed by dopamine  beta-monooxygenase and by ascorbate oxidase. Biochim Biophys Acta 630:30-5 (1980) PMID:7388045
Evans JP et al. Evidence that dioxygen and substrate activation are tightly coupled in dopamine beta-monooxygenase. Implications for the reactive oxygen species. J Biol Chem 278:49691-8 (2003) PMID:12966104
